EC 3.2.1.97: endo-alpha-N-acetylgalactosaminidase (BRENDA) (part 1 of 3)
Reaction: beta-D-galactosyl-(1->3)-N-acetyl-alpha-D-galactosaminyl-[glycoprotein]-L-serine/L-threonine + H2O = beta-D-galactosyl-(1->3)-N-acetyl-D-galactosamine + [glycoprotein]-L-serine/L-threonine
Class: Hydrolases > Glycosylases > Glycosidases, i.e. enzymes that hydrolyse O- and S-glycosyl compounds
Synonyms: More, endo-alpha-N-acetylgalactosaminidase, endo-alpha-acetylgalactosaminidase, acetylgalactosaminidase, endo-alpha, endo-alpha-N-acetylgalactosaminidase S, endo-GalNAc-ase S, D-galactosyl-N-acetyl-alpha-D-galactosamine D-galactosyl-N-acetylgalactosaminohydrolase, endo GalNAc-ase S, endo-alpha-GalNAc-ase, EngBF, endo-EF, EngCP, endo-beta-N-acetylgalactosaminidase, SpGH101, NagBb, endoEF

Protein:
- Streptococcus pneumoniae, Alcaligenes sp., Alcaligenes sp. F-1906, Streptomyces sp., Streptomyces sp. OH-11242, Brevibacillus laterosporus, Brevibacillus laterosporus SS-16, Bacillus sp. (in: Bacteria), Trichoderma virens, Mus musculus, Bacillus sp. (in: Bacteria) A198, Bifidobacterium longum [Kobata 1978, Endo 1976, Umemoto 1978, Umemoto 1977, Bhavanandan 1976, Fan 1988, Iwase 1988, Glasgow 1977, Yoshimoto 1990, Fan 1991, Tanaka 1998, Ashida 2000a, Fan 1990a, Fan 1990b, Prasad 1997, Ishii-Karakasa 1997, Ishii-Karakasa 1992, Murakami 1999, Brooks 1997, Ashida 2000b, Ajisaka 2001, Ashida 2001, Ashida 2008, Suzuki 2009]
- ATCC BAA-334D; Streptococcus pneumoniae TIGR4 [Gregg 2009]
- ATCC29521; Bifidobacterium bifidum ATCC 29521 [Katayama 2005]
- ATCC29521; JCM 1254; JCM 7004; Bifidobacterium bifidum [Katayama 2005]
- JCM 1192; Bifidobacterium breve, Bifidobacterium breve JCM 1192 [Katayama 2005]
- JCM 7004; Bifidobacterium bifidum JCM 7004 [Katayama 2005]
- JCM 7054; Bifidobacterium longum JCM 7054 [Katayama 2005]
- strain JCM1217, ATCC29521; Bifidobacterium longum, Bifidobacterium longum JCM 1217 [Ashida 2010]
- B2C4H5; Bifidobacterium bifidum [Ruas-Madiedo 2008]
- B5UB72; Enterococcus faecalis [Morio 2019]
- EF_1800 (Q833X5); Enterococcus faecalis, Enterococcus faecalis NBRC3971 [Goda 2008]
- engBF (Q3T552) (JCM 1217); Bifidobacterium longum JCM 1217 [Katayama 2005]
- engBF (Q3T552) (JCM 7054; engBF (Q3T552): JCM 1217); Bifidobacterium longum [Katayama 2005]
- engBF (Q3T552) (engBF (Q3T552): JCM 1217); Bifidobacterium longum, Bifidobacterium longum JCM 1217 [Fujita 2005]
- nagBb (G5ELM1); Bifidobacterium bifidum [Kiyohara 2012]
- Q8XMJ5; Clostridium perfringens, Clostridium perfringens 13 [Ashida 2008]
- spr0328 (Q8DR60); Streptococcus pneumoniae R6 [Willis 2009]

Natural substrates and products:
- EngBF preferably releases Galbeta1-3GalNAc from the core 1-type O-glycan, i.e. Thomsen-Friedenreich antigen or T-antigen, of mucin glycoproteins. EngBF also shows transglycosylation activity of the released disaccharide to other mono- and disaccharides; Bifidobacterium longum, Bifidobacterium longum JCM 1217 [Ashida 2010]
- SpGH101 specifically removes an O-linked disaccharide Gal-beta-1,3-GalNAc-alpha from glycoproteins; Streptococcus pneumoniae R6 [Willis 2009]
- enzyme production is induced by mucin, the induction is inhibited by glucose and other easily assimilable carbon sources, as well as by complex nitrogen sources, addition of palmitate, lambda-carrageenan or crude mucin to a mucin-based production medium enhances enzyme production; Streptomyces sp., Streptomyces sp. OH-11242 [Tanaka 1998]
- highly induced by porcine gastric mucin; Alcaligenes sp., Alcaligenes sp. F-1906, Streptomyces sp., Streptomyces sp. OH-11242 [Fan 1988, Iwase 1988]
- induced when asialofetuin is the sole carbon source; Trichoderma virens [Prasad 1997]
- the enzyme acts very weakly on GalNAcalpha1-UDP and GalNAcalpha(1>3)Galbeta(1>4)Glc and not at all on Neu5Acalpha(2>6)GalNAcalpha1-L-Ser (sialyl Tn antigen)and GalNAcalpha(1>3)(Fucalpha(1>2))Gal (blood group A trisaccharide). In addition, the enzyme very slowly hydrolyzes core-3 (4-nitrophenyl-GlcNAcbeta(1>3)GalNAcalpha1) and core-8 (4-nitrophenyl-Galalpha(1>3)GalNAcalpha1)-type structures but not other core structures; Bifidobacterium bifidum [Kiyohara 2012]
- the enzyme hydrolyses the O-glycosidic bonds in mucin-type O-glycan between alpha-GalNAc and Ser/Thr. EngBF is highly specific for the core 1-type O-glycan to release the disaccharide Galbeta1-3GalNAc; Bifidobacterium longum [Suzuki 2009]
- the enzyme is responsible for catalyzing the liberation of galactosyl beta-1,3-N-acetyl-D-galactosamine linked to serine or threonine residues of mucin-type glycoproteins; Streptococcus pneumoniae TIGR4 [Gregg 2009]
- the expression of the gene is highly induced in the presence of mucin; Bifidobacterium bifidum [Ruas-Madiedo 2008]
- 3-O-beta-D-galactosyl-N-acetyl-alpha-D-galactosaminyl-L-serine-[protein] + H2O -> 3-O-beta-D-galactosyl-N-acetyl-alpha-D-galactosamine + L-serine-[protein]; Bifidobacterium longum, Bifidobacterium longum JCM 1217, Bifidobacterium bifidum, Bifidobacterium breve, Bifidobacterium breve JCM 1192, Bifidobacterium bifidum ATCC 29521, Bifidobacterium longum JCM 7054, Bifidobacterium bifidum JCM 7004 [Fujita 2005, Katayama 2005]
- 3-O-beta-D-galactosyl-N-acetyl-alpha-D-galactosaminyl-L-threonine-[protein] + H2O -> 3-O-beta-D-galactosyl-N-acetyl-alpha-D-galactosamine + L-threonine-[protein]; Bifidobacterium longum, Bifidobacterium longum JCM 1217, Bifidobacterium bifidum, Bifidobacterium breve, Bifidobacterium breve JCM 1192, Bifidobacterium bifidum ATCC 29521, Bifidobacterium longum JCM 7054, Bifidobacterium bifidum JCM 7004 [Fujita 2005, Katayama 2005]
- Tn antigen + H2O -> ? (i.e. N-acetyl-beta-D-galactosaminyl-L-Ser/Thr); Bifidobacterium bifidum [Kiyohara 2012]

Substrates and products:
- EngCP from Clostridium perfringens possesses broader substrate specificity than EngBF; Bifidobacterium longum [Ashida 2008]
- EngCP possesses broader substrate specificity than EngBF of Bifidobacterium longum, which may contribute to the pathogenicity of Clostridium perfringens. EngCP does not act on sialyl core 1 O-glycans, e.g., fetuin; Clostridium perfringens, Clostridium perfringens 13 [Ashida 2008]
- Galbeta(1,3)GalNAc disaccharide is liberated from asialofetuin and p-nitrophenol substrate containing the core 1 structure (Galbeta(1,3)GalNAcalpha-1), but not from sialofetuin or any p-nitrophenol substrate other than Galbeta(1,3)GalNAcalpha-1-p-nitrophenol; Bifidobacterium longum, Bifidobacterium longum JCM 1217 [Katayama 2005]
- active site structure and substrate binding by the enzyme, important residues for substrate binding are Trp residues Trp748 and Trp750, appearing to form stacking interactions with the beta-faces of sugar rings of Galbeta1-3GalNAc by substrate-induced fit, substrate specificity for glycans, docking analysis, detailed overview; Bifidobacterium longum [Suzuki 2009]
- can not release the oligosaccharide from GlcNAcbeta1-6GalNAcalpha1-pNP; Enterococcus faecalis, Enterococcus faecalis NBRC3971 [Goda 2008]
- endo-alpha-N-acetylgalactosaminidase catalyzes the release of Galbeta1-3GalNAc from the core 1-type O-glycan, Galbeta1-3GalNAcalpha1-Ser/Thr, of mucin glycoproteins and synthetic 4-nitrophenyl alpha-linked substrates. The enzyme directly transfers Galbeta1-3GalNAc to serine or threonine residues of bioactive peptides such as PAMP-12, bradykinin, peptide-TandMUC1a when Galbeta1-3GalNAcalpha1-4NP was used as a donor substrate. The enzyme also catalyzes the reverse-hydrolysis reaction. EngBF synthesizes the core 1 disaccharide-containing oligosaccharides when the enzyme is incubated with either glucose or lactose and Galbeta1-3GalNAc; Bifidobacterium longum, Bifidobacterium longum JCM 1217 [Ashida 2010]
- no action on phenyl alpha-N-acetyl-D-galactosaminide, asialo ovine submaxillary mucin or monosialoganglioside; Streptococcus pneumoniae [Bhavanandan 1976]
- no activity when the aglycone is methanol; Streptococcus pneumoniae [Umemoto 1978]
- no reaction with Galbeta(1,3)(GlcNAcbeta(1,6))GalNAcalpha-1-p-nitrophenol, GalNAcalpha-1-p-nitrophenol, GlcNAcbeta(1,3)GalNAcalpha-1-p-nitrophenol and Galbeta(1,3)GlcNAcalpha-1-p-nitrophenol; Bifidobacterium longum, Bifidobacterium longum JCM 1217 [Fujita 2005]
- the enzyme also catalyzes the transfer of beta-D-Gal-(1-3)-alpha-D-GalNAc from asialofetuin to 1-alkanols; Bacillus sp. (in: Bacteria), Bacillus sp. (in: Bacteria) A198 [Ashida 2001]
- the enzyme also exhibits transglycosylation activity towards various mono- and disaccharides and 1-alkanols. No activity with GalNAc-p-nitrophenol, Galbeta(1-3)(GlcNAcbeta(1-6))GalNAc-p-nitrophenol, GlcNAcbeta(1-3)GalNAc-p-nitrophenol, Galbeta(1-3)GlcNAc-p-nitrophenol. Does not release sialo-oligosaccharides from fetuin; Bifidobacterium longum, Bifidobacterium longum JCM 1217 [Fujita 2005]
- the enzyme contains several putative carbohydrate binding modules, structure-function relationship, D764 and E796 are the nucleophile and general acid-base residues, respectively, overview; Streptococcus pneumoniae R6 [Willis 2009]
- 2,4-dinitrophenyl beta-D-Gal-(1->3)-alpha-D-GalNAc + H2O -> 2,4-dinitrophenol + beta-D-Gal-(1->3)-alpha-D-GalNAc; Streptococcus pneumoniae R6 [Willis 2009]
- 2,4-dinitrophenyl-GalNAc-alpha-R + H2O -> 2,4-dinitrophenol + GalNAc-alpha-R; Streptococcus pneumoniae R6 [Willis 2009]
- 4,6-dimethoxy-1,3,5-triazin-2-yl alpha-N-acetylgalactosaminide + H2O -> ?; Bifidobacterium bifidum [Kiyohara 2012]
- 4-nitrophenyl 2-(acetylamino)-2-deoxy-alpha-D-galactopyranoside + H2O -> 4-nitrophenol + N-acetyl-alpha-D-galactosamine; Enterococcus faecalis, Enterococcus faecalis NBRC3971 [Goda 2008]
- 4-nitrophenyl 2-(acetylamino)-2-deoxy-alpha-D-galactopyranoside + H2O -> 4-nitrophenol + N-acetyl-alpha-D-galactosamine (1.8% relative activity); Clostridium perfringens, Clostridium perfringens 13 [Ashida 2008]
- 4-nitrophenyl 2-acetamido-2-deoxy-3-O-(beta-D-galactopyranosyl)-alpha-D-galactopyranoside + H2O -> 4-nitrophenol + 3-O-beta-D-galactopyranosyl-2-acetamido-2-deoxy-alpha-D-galactopyranose; Streptococcus pneumoniae TIGR4 [Gregg 2009]
- 4-nitrophenyl beta-D-Gal-(1->3)-alpha-D-GalNAc + H2O -> 4-nitrophenol + beta-D-Gal-(1->3)-alpha-D-GalNAc; Streptococcus pneumoniae R6, Bifidobacterium longum, Bifidobacterium longum JCM 1217 [Willis 2009, Ashida 2010]
- 4-nitrophenyl-N-acetyl-beta-D-galactosaminide + H2O -> 4-nitrophenol + N-acetyl-beta-D-galactosamine; Bifidobacterium bifidum [Kiyohara 2012]
- 4-nitrophenyl-N-acetyl-beta-D-galactosaminide + L-Ser -> ? (transglycosylation); Bifidobacterium bifidum [Kiyohara 2012]
- asialo kappa-casein + H2O -> Galbeta(1-3)GalNAc + ?; Alcaligenes sp., Alcaligenes sp. F-1906, Brevibacillus laterosporus, Brevibacillus laterosporus SS-16, Bacillus sp. (in: Bacteria) [Fan 1988, Yoshimoto 1990, Ashida 2000a]
- asialo-fetuin + H2O -> ? (almost complete removal of O-linked Galbeta1-3GalNAc, the product has a decreased trypsin inhibitory activity); Bacillus sp. (in: Bacteria) [Ashida 2000b]
- asialo-kappa-casein + H2O -> Galbeta(1-3)GalNAc + ?; Brevibacillus laterosporus, Brevibacillus laterosporus SS-16 [Yoshimoto 1990]
- asialofetuin + H2O -> ?; Streptococcus pneumoniae, Brevibacillus laterosporus, Brevibacillus laterosporus SS-16, Bacillus sp. (in: Bacteria), Trichoderma virens, Clostridium perfringens, Clostridium perfringens 13 [Umemoto 1977, Yoshimoto 1990, Ashida 2000a, Prasad 1997, Ashida 2008]
- asialofetuin + H2O -> ? (hydrolysis of the O-glycosidic linkage between GalNAc and Ser or Thr; product: Galbeta(1-3)GalNAc + Galbeta(1-3)(Galbeta(1-4)GlcNAcbeta(1-6))GalNAc); Streptomyces sp., Streptomyces sp. OH-11242 [Ishii-Karakasa 1992]
- asialofetuin + H2O -> ? (product: Galbeta(1-3)GalNAc + ?); Alcaligenes sp., Alcaligenes sp. F-1906 [Fan 1988, Fan 1991]
- asialofetuin + H2O -> Galbeta(1-3)GalNAc + ?; Bifidobacterium longum, Bifidobacterium longum JCM 1217 [Fujita 2005]
- asialoglycophorin + H2O -> Galbeta(1-3)GalNAc + ?; Alcaligenes sp., Alcaligenes sp. F-1906, Brevibacillus laterosporus, Brevibacillus laterosporus SS-16 [Fan 1988, Yoshimoto 1990, Fan 1990a]
- asialoglycophorin + H2O -> Galbeta(1-3)GalNAc + ? (asialoglycophorin A); Bacillus sp. (in: Bacteria) [Ashida 2000a]
- beta-D-Gal-(1-3)-alpha-D-GalNAc-(1-O)-p-nitrophenyl + 1-butanol -> beta-D-Gal-(1-3)-alpha-D-GalNAc-(1-O)-butyl + p-nitrophenol (transfer ratio in presence of sodium cholate is 85.6%); Bacillus sp. (in: Bacteria), Bacillus sp. (in: Bacteria) A198 [Ashida 2001]
- beta-D-Gal-(1-3)-alpha-D-GalNAc-(1-O)-p-nitrophenyl + 1-heptanol -> beta-D-Gal-(1-3)-alpha-D-GalNAc-(1-O)-heptyl + p-nitrophenol (transfer ratio in presence of sodium cholate is 22.7%); Bacillus sp. (in: Bacteria) [Ashida 2001]
- beta-D-Gal-(1-3)-alpha-D-GalNAc-(1-O)-p-nitrophenyl + 1-hexanol -> beta-D-Gal-(1-3)-alpha-D-GalNAc-(1-O)-hexyl + p-nitrophenol (transfer ratio in presence of sodium cholate is 58.8%); Bacillus sp. (in: Bacteria) [Ashida 2001]
- beta-D-Gal-(1-3)-alpha-D-GalNAc-(1-O)-p-nitrophenyl + 1-octanol -> beta-D-Gal-(1-3)-alpha-D-GalNAc-(1-O)-1-octyl + p-nitrophenol (transfer ratio in presence of sodium cholate is 14.9%); Bacillus sp. (in: Bacteria) [Ashida 2001]
- beta-D-Gal-(1-3)-alpha-D-GalNAc-(1-O)-p-nitrophenyl + 1-pentanol -> beta-D-Gal-(1-3)-alpha-D-GalNAc-(1-O)-pentyl + p-nitrophenol (transfer ratio in presence of sodium cholate is 73.3%); Bacillus sp. (in: Bacteria) [Ashida 2001]
- beta-D-Gal-(1-3)-alpha-D-GalNAc-(1-O)-p-nitrophenyl + 1-propanol -> beta-D-Gal-(1-3)-alpha-D-GalNAc-(1-O)-propyl + p-nitrophenol (transfer ratio in presence of sodium cholate is 76.8%); Bacillus sp. (in: Bacteria), Bacillus sp. (in: Bacteria) A198 [Ashida 2001]
- beta-D-Gal-(1-3)-alpha-D-GalNAc-(1-O)-p-nitrophenyl + 2-benzyloxy-1-pentanol -> ? (transfer ratio in presence of sodium cholate is 56.3%); Bacillus sp. (in: Bacteria) [Ashida 2001]
- beta-D-Gal-(1-3)-alpha-D-GalNAc-(1-O)-p-nitrophenyl + 2-benzyloxyethanol -> beta-D-Gal-(1-3)-alpha-D-GalNAc-(1-O)-(2-benzyloxyethyl) + p-nitrophenol (transfer ratio in presence of sodium cholate is 80.8%); Bacillus sp. (in: Bacteria) [Ashida 2001]
- beta-D-Gal-(1-3)-alpha-D-GalNAc-(1-O)-p-nitrophenyl + allyl alcohol -> beta-D-Gal-(1-3)-alpha-D-GalNAc-(1-O)-allyl + p-nitrophenol (transfer ratio in presence of sodium cholate is 86.8%); Bacillus sp. (in: Bacteria) [Ashida 2001]
- beta-D-Gal-(1-3)-alpha-D-GalNAc-(1-O)-p-nitrophenyl + benzyloxycarbonyl-Leu-Ser-Gln-Val-His-Arg -> beta-D-Gal-(1-3)-alpha-D-GalNAc-(1-O)-(CBZ-Leu)-Ser-Gln-Val-His-Arg + p-nitrophenol; Streptomyces sp. [Ajisaka 2001]
- beta-D-Gal-(1-3)-alpha-D-GalNAc-(1-O)-p-nitrophenyl + diethylene glycol monomethyl ether -> ? (transfer ratio in presence of sodium cholate is 78.6%); Bacillus sp. (in: Bacteria) [Ashida 2001]
- beta-D-Gal-(1-3)-alpha-D-GalNAc-(1-O)-p-nitrophenyl + ethanol -> beta-D-Gal-(1-3)-alpha-D-GalNAc-(1-O)-ethyl + p-nitrophenol (transfer ratio in presence of sodium cholate is 65.0%); Bacillus sp. (in: Bacteria), Bacillus sp. (in: Bacteria) A198 [Ashida 2001]
- beta-D-Gal-(1-3)-alpha-D-GalNAc-(1-O)-p-nitrophenyl + ethylene glycol monomethyl ether -> ? (transfer ratio in presence of sodium cholate is 79.4%); Bacillus sp. (in: Bacteria) [Ashida 2001]
- beta-D-Gal-(1-3)-alpha-D-GalNAc-(1-O)-p-nitrophenyl + methanol -> beta-D-Gal-(1-3)-alpha-D-GalNAc-(1-O)-methyl + p-nitrophenol (transfer ratio in presence of sodium cholate is 70.8%); Bacillus sp. (in: Bacteria), Bacillus sp. (in: Bacteria) A198 [Ashida 2001]
- dansyl-Ser-GalNAc-Gal + H2O -> dansyl-Ser + GalNAc-Gal + H2O; Alcaligenes sp. [Fan 1990b]
- dansyl-Thr-GalNAc-Gal + H2O -> dansyl-Thr + GalNAc-Gal + H2O; Alcaligenes sp. [Fan 1990b]
- fetuin + H2O -> ? (hydrolysis of the O-glycosidic linkage between GalNAc and Ser or Thr); Streptomyces sp., Streptomyces sp. OH-11242 [Ishii-Karakasa 1997]
- fetuin + H2O -> ? (the enzyme catalyzes the cleavage of core 1 and core 3 type O-linked disaccharides between GalNAc and serine or threonine residues from glycoproteins); Enterococcus faecalis [Morio 2019]
- Gal-beta-1,3-GalNAc-alpha-1p-nitrophenol + H2O -> p-nitrophenol + Gal-beta-1,3-GalNAc (pH 5.0, 37°C); Bifidobacterium longum, Bifidobacterium longum JCM 7054 [Katayama 2005]
- Galbeta(1,3)GalNAc-asialofetuin + H2O -> Galbeta(1,3)GalNAc + asialofetuin (pH 5.0, 37°C); Bifidobacterium longum [Fujita 2005]
- Galbeta(1,3)GalNAcalpha-1-p-nitrophenol + H2O -> p-nitrophenol + Galbeta(1,3)GalNAc (pH 5.0, 37°C); Bifidobacterium longum, Bifidobacterium bifidum, Bifidobacterium breve, Bifidobacterium breve JCM 1192, Bifidobacterium bifidum ATCC 29521, Bifidobacterium longum JCM 1217, Bifidobacterium bifidum JCM 7004 [Fujita 2005, Katayama 2005]
- Galbeta(1-3)GalNAcalpha(1-)OC6H4-o-NO2 + H2O -> Galbeta(1-3)GalNAc + o-nitrophenol; Streptococcus pneumoniae [Umemoto 1978]
- Galbeta(1-3)GalNAcalpha(1-)OC6H4-p-NO2 + H2O -> Galbeta(1-3)GalNAc + p-nitrophenol; Streptococcus pneumoniae [Umemoto 1978]
- Galbeta(1-3)GalNAcalpha(1-)OC6H5 + H2O -> Galbeta(1-3)GalNAc + phenol; Streptococcus pneumoniae [Umemoto 1978]
- Galbeta(1-3)GalNAcalpha(1-)p-nitrophenyl + galactose -> ? (transglycosylation); Bacillus sp. (in: Bacteria) [Ashida 2000a]
- Galbeta(1-3)GalNAcalpha(1-)p-nitrophenyl + glucose -> ? (transglycosylation); Bacillus sp. (in: Bacteria) [Ashida 2000a]
- Galbeta(1-3)GalNAcalpha(1-)p-nitrophenyl + H2O -> Galbeta(1-3)GalNAc + p-nitrophenol; Bacillus sp. (in: Bacteria) [Ashida 2000a]
- Galbeta(1-3)GalNAcalpha(1-)p-nitrophenyl + maltose -> ? (transglycosylation); Bacillus sp. (in: Bacteria) [Ashida 2000a]
- Galbeta(1-3)GalNAcalpha(1-)p-nitrophenyl + mannitol -> ? (transglycosylation); Bacillus sp. (in: Bacteria) [Ashida 2000a]
- Galbeta(1-3)GalNAcalpha(1-)p-nitrophenyl + mannose -> ? (transglycosylation); Bacillus sp. (in: Bacteria) [Ashida 2000a]
- Galbeta(1-3)GalNAcalpha(1-)p-nitrophenyl + sorbitol -> ? (transglycosylation); Bacillus sp. (in: Bacteria) [Ashida 2000a]
- Galbeta(1-3)GalNAcalpha(1-)p-nitrophenyl + sucrose -> ? (transglycosylation); Bacillus sp. (in: Bacteria) [Ashida 2000a]
- Galbeta(1-3)GalNAcalpha1-p-nitrophenol + H2O -> Galbeta(1-3)GalNAc + p-nitrophenol; Bifidobacterium longum [Fujita 2005]
- Galbeta1-3(GlcNAcbeta1-6)GalNAcalpha1-pNP + H2O -> ? (2.3% relative activity); Clostridium perfringens, Clostridium perfringens 13 [Ashida 2008]
- Galbeta1-3[Galbeta1-3GlcNAcbeta1-6]GalNAcalpha-pNP + H2O -> ?; Enterococcus faecalis, Enterococcus faecalis NBRC3971 [Goda 2008]
- Galbeta1-3[GlcNAcbeta1-6]GalNAcalpha1-pNP + H2O -> ?; Enterococcus faecalis, Enterococcus faecalis NBRC3971 [Goda 2008]
- Galbeta1-3GalNAcalpha-pNP + H2O -> Galbeta1-3GalNAc + p-nitrophenol; Enterococcus faecalis, Enterococcus faecalis NBRC3971 [Goda 2008]
- Galbeta1-3GalNAcalpha1-pNP + H2O -> ? (100% relative activity); Bifidobacterium longum, Clostridium perfringens, Clostridium perfringens 13 [Ashida 2008]
- GalNAcbeta1-3GalNAcalpha1-pNP + H2O -> ? (17.3% relative activity); Bifidobacterium longum [Ashida 2008]
- GalNAcbeta1-3GalNAcalpha1-pNP + H2O -> ? (21% relative activity); Clostridium perfringens [Ashida 2008]
- gastric mucin + H2O -> disaccharide + ? (EngBF does not release oligosaccharides from intact gastric mucin, but releases core 1 disaccharide from the gastric mucin pretreated with commercial sialidase and with the recombinant exo-alpha-N-acetylglucosamindase); Bifidobacterium longum [Ashida 2008]
- gastric mucin + H2O -> disaccharide + ? (EngCP does not release oligosaccharides from intact gastric mucin, but releases core 1 disaccharide from the gastric mucin pretreated with commercial sialidase and with the recombinant exo-alpha-N-acetylglucosamindase cloned from the same strain of Clostridium perfringens. It does not release core 2 trisaccharide from the mucin); Clostridium perfringens [Ashida 2008]
- Glc-NAcbeta1-3GalNAcalpha1-pNP + H2O -> ?; Enterococcus faecalis [Goda 2008]
- Glcbeta1-3GalNAcalpha1-pNP + H2O -> ? (156.7% relative activity); Clostridium perfringens [Ashida 2008]
- Glcbeta1-3GalNAcalpha1-pNP + H2O -> ? (35.3% relative activity); Bifidobacterium longum [Ashida 2008]
- GlcNAcbeta1-3GalNAcalpha1-pNP + H2O -> ? (0.3% relative activity); Bifidobacterium longum [Ashida 2008]
- GlcNAcbeta1-3GalNAcalpha1-pNP + H2O -> ? (3.5% relative activity); Clostridium perfringens [Ashida 2008]
- glycopeptide + H2O -> Galbeta(1-3)GalNAc + ? (glycopeptides from mouse myeloma, fetuin and pig submaxillary mucin); Streptococcus pneumoniae [Bhavanandan 1976]
- glycopeptide + H2O -> Galbeta(1-3)GalNAc + ? (release of Galbeta(1-3)GalNAc from glycopeptides possesing Ser or Thr O-glycosidic linkages); Streptococcus pneumoniae [Kobata 1978, Umemoto 1977]
- glycopeptide + H2O -> Galbeta(1-3)GalNAc + ? (specific requirement for an unsubstituted galactose at the nonreducing terminus and an alpha-linkage between N-acetylgalactosamine and the aglycone); Streptococcus pneumoniae [Umemoto 1977]
- glycoprotein + H2O -> Galbeta(1-3)GalNAc + ? (bovine submaxillary mucin, no hydrolysis of remodelled antifreeze glycoprotein containing NeuAcalpha2-3Galbeta1-3GalNAc and Galbeta1-3(NeuAcalpha2-6)GalNAc); Streptococcus pneumoniae [Brooks 1997]
- glycoprotein + H2O -> Galbeta(1-3)GalNAc + ? (digestion of nerve cell surface glycoproteins or their terminal N-acetylgalactosamines, no digestion of galactosamines associated with the collagenous ligands or perineuronal proteoglycan); Mus musculus [Murakami 1999]
- glycoprotein + H2O -> Galbeta(1-3)GalNAc + ? (disialized human erythrocyte membrane glycoprotein, porcine submaxillarry mucin; product: no oligosaccharides larger than trisaccharides are liberated from porcine submaxillarry mucin); Streptococcus pneumoniae [Endo 1976]
- glycoprotein + H2O -> Galbeta(1-3)GalNAc + ? (hydrolyzes the O-glycosidic linkage between alpha-N-acetylgalactosamine and the hydroxyl group of Ser or Thr residues in mucus and mucin-type glycoproteins); Brevibacillus laterosporus, Brevibacillus laterosporus SS-16 [Yoshimoto 1990]
- glycoprotein + H2O -> Galbeta(1-3)GalNAc + ? (liberates Galbeta(1-3)4GalNAc and also other larger oligosaccharides by hydrolysis of O-glycosidic linkage between GalNAc and Ser or Thr); Streptomyces sp., Streptomyces sp. OH-11242 [Iwase 1988]
- glycoprotein + H2O -> Galbeta(1-3)GalNAc + ? (purified pig gastric mucus glycoproteins); Streptomyces sp., Streptomyces sp. OH-11242 [Ishii-Karakasa 1992]
- glycoprotein + H2O -> Galbeta(1-3)GalNAc + ? (release of Galbeta(1-3)GalNAc from glycoproteins possesing Ser or Thr O-glycosidic linkages); Streptococcus pneumoniae, Alcaligenes sp., Alcaligenes sp. F-1906 [Kobata 1978, Bhavanandan 1976, Fan 1988]
- glycoprotein + H2O -> Galbeta(1-3)GalNAc + ? (release of Galbeta(1-3)GalNAc from glycoproteins possesing Ser or Thr O-glycosidic linkages; product: no oligosaccharides larger than trisaccharides are liberated from porcine submaxillarry mucin); Streptococcus pneumoniae [Endo 1976]
- glycoprotein + H2O -> Galbeta(1-3)GalNAc + ? (specific requirement for an unsubstituted galactose in the nonreducing terminus and an alpha-linkage between N-acetylgalactosamine and the aglycone); Streptococcus pneumoniae [Umemoto 1977]
- mucin + H2O -> Galbeta1-3GalNAc + ? (desialylated bovine submaxillary mucin); Streptococcus pneumoniae [Brooks 1997]
- mucin + H2O -> Galbeta1-3GalNAc + ? (release of Galbeta(1-3)GalNAc from mucins possesing Ser or Thr O-glycosidic linkages); Streptomyces sp., Streptomyces sp. OH-11242 [Tanaka 1998]

References:
[Kobata 1978] Kobata, A.; Takasaki, S. endo-beta-Galactosidase and endo-alpha-N-acetylgalactosaminidase from Diplococcus pneumoniae (1978), Methods Enzymol., 50, 560-584.
[Endo 1976] Endo, Y.; Kobata, A. Partial purification and characterization of an endo-alpha-N-acetylgalactosaminidase from the culture medium of Diplococcus pneumoniae (1976), J. Biochem., 80, 1-8.
[Umemoto 1978] Umemoto, J.; Matta, K.L.; Barlow, J.J.; Bhavanandan, V.P. Action of endo-alpha-N-acetyl-D-galactosaminidase on synthetic glycosides including chromogenic substrates (1978), Anal. Biochem., 91, 186-193.
[Umemoto 1977] Umemoto, J.; Bhavanandan, V.P.; Davidson, E.A. Purification and properties of an endo-alpha-N-acetyl-D-galactosaminidase from Diplococcus pneumoniae (1977), J. Biol. Chem., 252, 8609-8614.
[Bhavanandan 1976] Bhavanandan, V.P.; Umemoto, J.; Davidson, E.A. Characterization of an endo-alpha-N-acetyl galactosaminidase from Diplococcus pneumoniae (1976), Biochem. Biophys. Res. Commun., 70, 738-745.
[Fan 1988] Fan, J.Q.; Kadowaki, S.; Yamamoto, K.; Kumagai, H.; Tochikura, T. Purification and characterization of endo-alpha-N-acetylgalactosaminidase from Alcaligenes sp. (1988), Agric. Biol. Chem., 52, 1715-1723.
[Iwase 1988] Iwase, H.; Ishii, I.; Ishihara, K.; Tanaka, Y.; Omura, S.; Hotta, K. Release of oligosaccharides possessing reducing-end N-acetylgalactosamine from mucus glycoprotein in Streptomyces sp. OH-11242 culture medium through action of endo-type glycosidase (1988), Biochem. Biophys. Res. Commun., 151, 422-428.
[Glasgow 1977] Glasgow, L.R.; Paulson, J.C.; Hill, R.L. Systematic purification of five glycosidases from Streptococcus (Diplococcus) pneumoniae (1977), J. Biol. Chem., 252, 8615-8623.
[Yoshimoto 1990] Yoshimoto, T.; Takahashi, E.; Tsuru, D. Purification and enzymatic properties of an endo-alpha-N-acetylgalactosaminidase from Bacillus laterosporus SS-16 (1990), J. Ferment. Bioeng., 70, 348-350.
[Fan 1991] Fan, J.Q.; Yamamoto, K.; Kumagai, H.; Tochikura, T. Unique production of a disaccharide, Galbeta1->3GalNAc, by endo-alpha-N-acetylgalactosaminidase of Alcaligenes sp. (1991), J. Ferment. Bioeng., 72, 92-95.
[Tanaka 1998] Tanaka, Y.; Takahashi, Y.; Shinose, M.; Omura, S.; Karakasa, I.I.; Iwase, H.; Hotta, K. Screening and fermentation of endo-alpha-N-acetylgalactosaminidase S, a mucin-hydrolyzing enzyme from Streptomyces acting on the GalNAc-O-Ser(Thr) linkage (1998), J. Ferment. Bioeng., 85, 381-387.
[Ashida 2000a] Ashida, H.; Yamamoto, K.; Murata, T.; Usui, T.; Kumagai, H. Characterization of endo-alpha-N-acetylgalactosaminidase from Bacillus sp. and syntheses of neo-oligosaccharides using its transglycosylation activity (2000), Arch. Biochem. Biophys., 373, 394-400.
[Fan 1990a] Fan, J.Q.; Kanatani, K.; Andoh, N.; Yamamoto, K.; Kumagai, H.; Tochikura, T. Release of T-antigen, a carcinoma marker from native human cells by endo-alpha-N-acetylgalactosaminidase of Alcaligenes sp. (1990), Biochem. Biophys. Res. Commun., 172, 341-347.
[Fan 1990b] Fan, J.Q.; Yamamoto, K.; Matsumoto, Y.; Hirabayashi, Y.; Kumagai, H.; Tochikura, T. Action of endo-alpha-N-acetylgalactosaminidase from Alcaligenes sp. on amino acid-O-glycans: comparison with the enzyme from Diplococcus pneumoniae (1990), Biochem. Biophys. Res. Commun., 169, 751-757.
[Prasad 1997] Prasad, V.P.; Devaraj, H. Production of endo-N-acetyl-galactosaminidase from a mycoparasitic fungus Gliocladium virens (1997), Indian J. Exp. Biol., 35, 405-407.
[Ishii-Karakasa 1997] Ishii-Karakasa, I.; Iwase, H.; Hotta, K. Structural determination of the O-linked sialyl oligosaccharides liberated from fetuin with endo-alpha-N-acetylgalactosaminidase-S by HPLC analysis and 600-MHz 1H-NMR spectroscopy (1997), Eur. J. Biochem., 247, 709-715.
[Ishii-Karakasa 1992] Ishii-Karakasa, I.; Iwase, H.; Hotta, K.; Tanaka, Y.; Omura, S. Partial purification and characterization of an endo-alpha-N-acetylgalactosaminidase from the culture medium of Streptomyces sp. OH-11242 (1992), Biochem. J., 288, 475-482.
[Murakami 1999] Murakami, T.; Ohtsuka, A.; Su, W.D.; Taguchi, T.; Oohashi, T.; Murakami, T.; Abe, K.; Ninomiya, Y. The extracellular matrix in the mouse brain: its reactions to endo-alpha-N-acetylgalactosaminidase and certain other enzymes (1999), Arch. Histol. Cytol., 62, 273-281.
[Brooks 1997] Brooks, M.M.; Savage, A.V. The substrate specificity of the enzyme endo-alpha-N-acetyl-D-galactosaminidase from Diplococcus pneumonia (1997), Glycoconj. J., 14, 183-190.
[Ashida 2000b] Ashida, H.; Yamamoto, K.; Kumagai, H. Trypsin inhibitory activity of bovine fetuin de-O-glycosylated by endo-alpha-N-acetylgalactosaminidase (2000), Biosci. Biotechnol. Biochem., 64, 2266-2268.
[Ajisaka 2001] Ajisaka, K.; Miyasato, M.; Ishii-Karakasa, I. Efficient synthesis of O-linked glycopeptide by a transglycosylation using endo alpha-N-acetylgalactosaminidase from Streptomyces sp (2001), Biosci. Biotechnol. Biochem., 65, 1240-1243.
[Ashida 2001] Ashida, H.; Yamamoto, K.; Kumagai, H. Enzymatic syntheses of T antigen-containing glycolipid mimicry using the transglycosylation activity of endo-alpha-N-acetylgalactosaminidase (2001), Carbohydr. Res., 330, 487-493.
[Fujita 2005] Fujita, K.; Oura, F.; Nagamine, N.; Katayama, T.; Hiratake, J.; Sakata, K.; Kumagai, H.; Yamamoto, K. Identification and molecular cloning of a novel glycoside hydrolase family of core 1 type O-glycan-specific endo-alpha-N-acetylgalactosaminidase from Bifidobacterium longum (2005), J. Biol. Chem., 280, 37415-37422.
[Katayama 2005] Katayama, T.; Fujita, K.; Yamamoto, K. Novel bifidobacterial glycosidases acting on sugar chains of mucin glycoproteins (2005), J. Biosci. Bioeng., 99, 457-465.
[Ruas-Madiedo 2008] Ruas-Madiedo, P.; Gueimonde, M.; Fernandez-Garcia, M.; de los Reyes-Gavilan, C.G.; Margolles, A. Mucin degradation by Bifidobacterium strains isolated from the human intestinal microbiota (2008), Appl. Environ. Microbiol., 74, 1936-1940.
[Goda 2008] Goda, H.M.; Ushigusa, K.; Ito, H.; Okino, N.; Narimatsu, H.; Ito, M. Molecular cloning, expression, and characterization of a novel endo-alpha-N-acetylgalactosaminidase from Enterococcus faecalis (2008), Biochem. Biophys. Res. Commun., 375, 541-546.
[Ashida 2008] Ashida, H.; Maki, R.; Ozawa, H.; Tani, Y.; Kiyohara, M.; Fujita, M.; Imamura, A.; Ishida, H.; Kiso, M.; Yamamoto, K. Characterization of two different endo-alpha-N-acetylgalactosaminidases from probiotic and pathogenic enterobacteria, Bifidobacterium longum and Clostridium perfringens (2008), Glycobiology, 18, 727-734.
[Gregg 2009] Gregg, K.J.; Boraston, A.B. Cloning, recombinant production, crystallization and preliminary X-ray diffraction analysis of a family 101 glycoside hydrolase from Streptococcus pneumoniae (2009), Acta Crystallogr. Sect. F, 65, 133-135.
[Willis 2009] Willis, L.M.; Zhang, R.; Reid, A.; Withers, S.G.; Wakarchuk, W.W. Mechanistic investigation of the endo-alpha-N-acetylgalactosaminidase from Streptococcus pneumoniae R6 (2009), Biochemistry, 48, 10334-10341.
[Ashida 2010] Ashida, H.; Ozawa, H.; Fujita, K.; Suzuki, S.; Yamamoto, K. Syntheses of mucin-type O-glycopeptides and oligosaccharides using transglycosylation and reverse-hydrolysis activities of Bifidobacterium endo-alpha-N-acetylgalactosaminidase (2010), Glycoconj. J., 27, 125-132.
[Suzuki 2009] Suzuki, R.; Katayama, T.; Kitaoka, M.; Kumagai, H.; Wakagi, T.; Shoun, H.; Ashida, H.; Yamamoto, K.; Fushinobu, S. Crystallographic and mutational analyses of substrate recognition of endo-alpha-N-acetylgalactosaminidase from Bifidobacterium longum (2009), J. Biochem., 146, 389-398.
[Kiyohara 2012] Kiyohara, M.; Nakatomi, T.; Kurihara, S.; Fushinobu, S.; Suzuki, H.; Tanaka, T.; Shoda, S.; Kitaoka, M.; Katayama, T.; Yamamoto, K.; Ashida, H. alpha-N-acetylgalactosaminidase from infant-associated bifidobacteria belonging to novel glycoside hydrolase family 129 is implicated in alternative mucin degradation pathway (2012), J. Biol. Chem., 287, 693-700.
[Morio 2019] Morio, A.; Xu, J.; Masuda, A.; Kinoshita, Y.; Hino, M.; Morokuma, D.; Goda, H.; Okino, N.; Ito, M.; Mon, H.; Fujita, R.; Kusakabe, T.; Lee, J. Expression, purification, and characterization of highly active endo-alpha-N-acetylgalactosaminidases expressed by silkworm-baculovirus expression system (2019), J. Asia Pac. Entomol., 22, 404-408 .